Organism: Homo sapiens

Regulation collected from pathway and interaction resources:
1. hsa-miR-125a targets the mRNA of [this gene product] [miRTarBase; PMID 24216483]

Intercellular roles and location: cell surface, extracellular, intracellular, plasma membrane, plasma membrane transmembrane, receptor, transmembrane, transmembrane predicted

Target: CLEC5A
Identifier: Q9NY25
Protein name: C-type lectin domain family 5 member A